# Betaine citrate
KEGG drug D07525

Properties
- Formula: C6H8O7. C5H12NO2
- Exact mass: 310.1138
- Mol weight: 310.28

Efficacy
- Choleretic, Hepatoprotectant

Classification
- Anatomical Therapeutic Chemical (ATC) classification > A ALIMENTARY TRACT AND METABOLISM > A16 OTHER ALIMENTARY TRACT AND METABOLISM PRODUCTS > A16A OTHER ALIMENTARY TRACT AND METABOLISM PRODUCTS > A16AA Amino acids and derivatives > A16AA06 Betaine

Comment
- ATC code: A16AA06
- Chemical structure group: DG00145
- Product (DG00145): D07523<JP/US>

Cross-references
- CAS: 17671-50-0
- PubChem: 51091848
- LigandBox: D07525
- J-GLOBAL: J290.359H
